Kinetic measurements of one enzymatic reaction
Arabidopsis thaliana: beta-glucosidase (EC 3.2.1.21), BGLU45 (O80689). Source: Arabidopsis thaliana beta-Glucosidases BGLU45 and BGLU46 hydrolyse monolignol glucosides (PMID 16814332).
  forward direction; tissue shoot
Arabidopsis thaliana: beta-glucosidase (EC 3.2.1.21), BGLU46 (O80690). Source: Arabidopsis thaliana beta-Glucosidases BGLU45 and BGLU46 hydrolyse monolignol glucosides (PMID 16814332).
  forward direction; tissue shoot
Arabidopsis thaliana: beta-glucosidase (EC 3.2.1.21), TGG1 (P37702). Source: Myrosinases from root and leaves of Arabidopsis thaliana have different catalytic properties (PMID 19703694).
  forward direction; tissue leaf; rate law Michaelis-Menten; recombinant; pH 4.5, 37 °C; concentration(p-Nitrophenyl-beta-D-glucoside) 0.0015 to 0.099 M, Km(p-Nitrophenyl-beta-D-glucoside) 0.034 M, kcat/Km(p-Nitrophenyl-beta-D-glucoside) 35 M^-1 s^-1, concentration(unknown compound) 0.0025 mg/ml, kcat 1.2 s^-1, Vmax 2e-05 mol s^-1 g^-1
Arabidopsis thaliana: beta-glucosidase (EC 3.2.1.21), TGG5 (Q3ECS3). Source: Myrosinases from root and leaves of Arabidopsis thaliana have different catalytic properties (PMID 19703694).
  forward direction; tissue root; rate law Michaelis-Menten; recombinant; pH 4.5, 37 °C; concentration(unknown compound) 0.00125 mg/ml, kcat/Km(p-Nitrophenyl-beta-D-glucoside) 210 M^-1 s^-1, Vmax 0.0002883 mol s^-1 g^-1, Km(p-Nitrophenyl-beta-D-glucoside) 0.08 M, kcat 17 s^-1, concentration(p-Nitrophenyl-beta-D-glucoside) 0.0015 to 0.099 M
Arabidopsis thaliana: beta-glucosidase (EC 3.2.1.21), TGG4 (Q8GRX1). Source: Myrosinases from root and leaves of Arabidopsis thaliana have different catalytic properties (PMID 19703694).
  forward direction; tissue root; rate law Michaelis-Menten; recombinant; pH 4.5, 37 °C; Vmax 0.0001267 mol s^-1 g^-1, concentration(p-Nitrophenyl-beta-D-glucoside) 0.0015 to 0.099 M, Km(p-Nitrophenyl-beta-D-glucoside) 0.028 M, concentration(unknown compound) 0.00125 mg/ml, kcat 7.3 s^-1, kcat/Km(p-Nitrophenyl-beta-D-glucoside) 260 M^-1 s^-1
Aspergillus awamori: xylan 1,4-beta-xylosidase (EC 3.2.1.37).
  forward direction; rate law Michaelis-Menten; kcat 0.24 ± 0.02 s^-1, kcat/Km(p-Nitrophenyl-beta-D-glucoside) 4 M^-1 s^-1, concentration(p-Nitrophenyl-beta-D-glucoside) 0.011 to 0.55 M, Km(p-Nitrophenyl-beta-D-glucoside) 0.055 ± 0.004 M
Avena sativa: avenacosidase (EC 3.2.1.188), P60A (Q38786), P60B (Q9ZP27). Source: The stromacentre in Avena plastids: an aggregation of beta-glucosidase responsible for the activation of oat-leaf saponins (PMID 24226684).
  forward direction; tissue leaf; rate law Michaelis-Menten; pH 6, 30 °C; concentration(unknown compound) 0.001 mg/ml, concentration(p-Nitrophenyl-beta-D-glucoside) 0.00016 to 0.005 M, Km(p-Nitrophenyl-beta-D-glucoside) 0.0022 M
Bacteroides ovatus: beta-glucosidase (EC 3.2.1.21), BACOVA_02659 (A7LXU3). Source: A discrete genetic locus confers xyloglucan metabolism in select human gut Bacteroidetes (PMID 24463512).
  forward direction; rate law Michaelis-Menten; recombinant; pH 6, 37 °C; concentration(p-Nitrophenyl-beta-D-glucoside) 0 to 2.2 M, Km(p-Nitrophenyl-beta-D-glucoside) 0.000155 ± 3.9e-05 M, kcat 1.74 ± 0.21 s^-1, kcat/Km(p-Nitrophenyl-beta-D-glucoside) 1.12e+04 M^-1 s^-1, concentration(unknown compound) 2e-07 to 2e-06 M
Bifidobacterium breve: beta-glucosidase (EC 3.2.1.21), P94248. Source: Purification and characterization of beta-D-glucosidase (beta-D-fucosidase) from Bifidobacterium breve clb acclimated to cellobiose (PMID 9063964).
  forward direction; rate law Michaelis-Menten; pH 5.5, 37 °C; Km(p-Nitrophenyl-beta-D-glucoside) 0.0013 M, concentration(unknown compound) 9.334e-09 to 3.233e-07 katal l^-1, kcat 3.632 s^-1, concentration(p-Nitrophenyl-beta-D-glucoside) 0 to 0.0017 M
Candida albicans: glucan 1,3-beta-glucosidase (EC 3.2.1.58), XOG1 (P29717). Source: Hydrolase and transferase activities of the beta-1,3-exoglucanase of Candida albicans (PMID 10469155).
  forward direction; pH 5.6, 37 °C; kcat/Km(p-Nitrophenyl-beta-D-glucoside) 730 M^-1 s^-1, Km(p-Nitrophenyl-beta-D-glucoside) 0.0024 M, concentration(p-Nitrophenyl-beta-D-glucoside) 0 to 0.024 M, kcat 1.77 s^-1
Cellulomonas fimi: beta-glucosidase (EC 3.2.1.21), nag3 (Q7WUL3). Source: Characterization of a beta-N-acetylhexosaminidase and a beta-N-acetylglucosaminidase/beta-glucosidase from Cellulomonas fimi (PMID 16762038).
  forward direction
  values for wildtype His6-tagged, pH 7.08, 25.0 °C: kcat/Km(p-Nitrophenyl-beta-D-glucoside) 7.6e+04 M^-1 s^-1
Dalbergia nigrescens: beta-apiosyl-beta-glucosidase (EC 3.2.1.161), A3RF67. Source: Purification of an isoflavonoid 7-O-beta-apiosyl-glucoside beta-glycosidase and its substrates from Dalbergia nigrescens Kurz (PMID 16098548).
  forward direction; tissue seed
  forward direction; tissue seed; rate law Michaelis-Menten; pH 5, 30 °C; Km(p-Nitrophenyl-beta-D-glucoside) 0.0147 M, kcat 10.4 s^-1, kcat/Km(p-Nitrophenyl-beta-D-glucoside) 876 M^-1 s^-1
Homo sapiens: beta-glucosidase (EC 3.2.1.21), GBA3 (Q9H227). Source: Functional expression of human liver cytosolic b-glucosidase in Pichia pastoris (PMID 11784319).
  forward direction; tissue liver; rate law Michaelis-Menten; recombinant; pH 6.5, 37 °C; kcat/Km(p-Nitrophenyl-beta-D-glucoside) 6900 M^-1 s^-1, kcat 12.1 ± 0.3 s^-1, Km(p-Nitrophenyl-beta-D-glucoside) 0.00176 ± 0.00015 M
Homo sapiens: beta-glucosidase (EC 3.2.1.21), GBA3 (Q9H227). Source: Substrate (aglycone) specificity of human cytosolic beta-glucosidase (PMID 12667141).
  forward direction
  values for mutant V168Y, pH 6.5, 37.0 °C: Km(p-Nitrophenyl-beta-D-glucoside) 0.0008 M, kcat(p-Nitrophenyl-beta-D-glucoside) 1.27 s^-1, kcat/Km(p-Nitrophenyl-beta-D-glucoside) 1590 M^-1 s^-1
  values for mutant Y308F, pH 6.5, 37.0 °C: Km(p-Nitrophenyl-beta-D-glucoside) 0.00037 M, kcat(p-Nitrophenyl-beta-D-glucoside) 0.69 s^-1, kcat/Km(p-Nitrophenyl-beta-D-glucoside) 1860 M^-1 s^-1
Homo sapiens: beta-glucosidase (EC 3.2.1.21), GBA3 (Q9H227). Source: The crystal structure of human cytosolic beta-glucosidase unravels the substrate aglycone specificity of a family 1 glycoside hydrolase (PMID 17555766).
  forward direction; recombinant; pH 6.5, 37 °C; specific enz. activity 5.833e-05 katal g^-1, kcat 3.12 ± 0.03 s^-1, kcat/Km(p-Nitrophenyl-beta-D-glucoside) 8200 M^-1 s^-1, Km(p-Nitrophenyl-beta-D-glucoside) 0.00038 ± 2e-05 M, concentration(p-Nitrophenyl-beta-D-glucoside) 7.6e-05 to 0.0019 M
  forward direction
Hordeum vulgare: beta-glucosidase (EC 3.2.1.21).
  forward direction; rate law Inhibition; pH 5, 37 °C; Ki(D-Glucono-1,5-lactone) 1.6e-05 M
Hordeum vulgare: beta-glucosidase (EC 3.2.1.21). Source: Extracellular beta-glucosidase activity in barley involved in the hydrolysis of ABA glucose conjugate in leaves (PMID 10948220).
  forward direction; tissue leaf; pH 4.8, 37 °C; Km(p-Nitrophenyl-beta-D-glucoside) 0.0018 M, concentration(p-Nitrophenyl-beta-D-glucoside) 0.2 to 5 mg/ml
  forward direction; tissue leaf; inhibited by beta-D-Glucopyranosyl abscisate; rate law Competitive inhibition; pH 4.8, 37 °C; concentration(p-Nitrophenyl-beta-D-glucoside) 0.00033 to 0.00066 M, Ki(beta-D-Glucopyranosyl abscisate) 0.0004 M, concentration(beta-D-Glucopyranosyl abscisate) 0.001 to 0.005 M
Hordeum vulgare: beta-glucosidase (EC 3.2.1.21). Source: Barley beta-D-glucan exohydrolases with beta-D-glucosidase activity. Purification, characterization, and determination of primary structure from a cDNA clone (PMID 8617814).
  forward direction; tissue seed; rate law Michaelis-Menten; pH 5, 37 °C; Km(p-Nitrophenyl-beta-D-glucoside) 0.0005 to 0.003 M, concentration(p-Nitrophenyl-beta-D-glucoside) 0.1, kcat/Km(p-Nitrophenyl-beta-D-glucoside) 1000 M^-1 s^-1, kcat 0.5 s^-1
  forward direction; tissue seed; rate law Product inhibition; pH 5, 37 °C; Ki(beta-D-Glucose) 0.021 M
  forward direction; tissue seed
Hordeum vulgare: beta-mannosidase (EC 3.2.1.25), B5A496. Source: Rice family GH1 glycoside hydrolases with beta-D-glucosidase and beta-D-mannosidase activities (PMID 19766588).
  forward direction; tissue germ; rate law Michaelis-Menten; recombinant; pH 4, 30 °C; concentration(unknown compound) 2e-08 to 1e-07 M, Km(p-Nitrophenyl-beta-D-glucoside) 0.0005 ± 3e-05 M, concentration(p-Nitrophenyl-beta-D-glucoside) 0.0001 to 0.001 M, kcat/Km(p-Nitrophenyl-beta-D-glucoside) 1000 ± 50 M^-1 s^-1, kcat 0.5 ± 0.07 s^-1
Hordeum vulgare: glucan 1,3-beta-glucosidase (EC 3.2.1.58).
  forward direction; rate law Michaelis-Menten; pH 5.25, 37 °C; Km(p-Nitrophenyl-beta-D-glucoside) 0.0014 M, kcat 4.7 s^-1, concentration(p-Nitrophenyl-beta-D-glucoside) 0.00014 to 0.0056 M, kcat/Km(p-Nitrophenyl-beta-D-glucoside) 3300 M^-1 s^-1
Hordeum vulgare: glucan 1,3-beta-glucosidase (EC 3.2.1.58). Source: Barley beta-D-glucan exohydrolases with beta-D-glucosidase activity. Purification, characterization, and determination of primary structure from a cDNA clone (PMID 8617814).
  forward direction; tissue seed; inhibited by D-Glucono-1,5-lactone; rate law Inhibition; pH 5.25, 37 °C; Ki(D-Glucono-1,5-lactone) 2.1e-06 M
  forward direction; tissue seed; rate law Product inhibition; pH 5.25, 37 °C; Ki(beta-D-Glucose) 0.0088 M
Oryctolagus cuniculus: beta-galactosidase (EC 3.2.1.23).
  forward direction; rate law Michaelis-Menten; pH 7.5, 37 °C; Km(p-Nitrophenyl-beta-D-glucoside) 0.000434 M, concentration(p-Nitrophenyl-beta-D-glucoside) 0.00012 to 0.002 M, Vmax 1.204e-09 mol/s
  forward direction; rate law Competitive inhibition; pH 7.5, 37 °C; Vmax 1.204e-09 mol/s, concentration(p-Nitrophenyl-beta-D-glucoside) 0.00012 to 0.0016 M, concentration(D-Galactono-1,4-lactone) 0.01 to 0.08 M, Ki(D-Galactono-1,4-lactone) 0.004 M, Km(p-Nitrophenyl-beta-D-glucoside) 0.000434 M
Oryza sativa: beta-glucosidase (EC 3.2.1.21).
  forward direction; rate law Michaelis-Menten; recombinant; pH 5, 30 °C; kcat/Km(p-Nitrophenyl-beta-D-glucoside) 6200 M^-1 s^-1, kcat 38.9 ± 0.9 s^-1, Km(p-Nitrophenyl-beta-D-glucoside) 0.0063 ± 0.0004 M, concentration(p-Nitrophenyl-beta-D-glucoside) 0.00126 to 0.0315 M
Oryza sativa: beta-glucosidase (EC 3.2.1.21), BGLU26 (A3BMZ5). Source: Rice family GH1 glycoside hydrolases with beta-D-glucosidase and beta-D-mannosidase activities (PMID 19766588).
  forward direction; tissue seedling; rate law Michaelis-Menten; recombinant; pH 4.5, 40 °C; kcat/Km(p-Nitrophenyl-beta-D-glucoside) 630 ± 3 M^-1 s^-1, concentration(unknown compound) 2e-08 to 1e-07 M, Km(p-Nitrophenyl-beta-D-glucoside) 0.00027 ± 2e-05 M, kcat 0.16 ± 0.003 s^-1, concentration(p-Nitrophenyl-beta-D-glucoside) 0.0001 to 0.001 M
Oryza sativa: beta-glucosidase (EC 3.2.1.21), BGLU7 (Q75I93). Source: Beta-glucosidase, exo-beta-glucanase and pyridoxine transglucosylase activities of rice BGlu1 (PMID 14692878).
  forward direction; rate law Michaelis-Menten; recombinant; pH 5, 30 °C; kcat 7.93 ± 0.37 s^-1, Km(p-Nitrophenyl-beta-D-glucoside) 0.00023 ± 2e-05 M, kcat/Km(p-Nitrophenyl-beta-D-glucoside) 3.47e+04 ± 1400 M^-1 s^-1
Oryza sativa: beta-glucosidase (EC 3.2.1.21), BGLU7 (Q75I93). Source: Structural insights into rice BGlu1 beta-glucosidase oligosaccharide hydrolysis and transglycosylation (PMID 18308333).
  forward direction; rate law Michaelis-Menten; recombinant; pH 5, 30 °C; Km(p-Nitrophenyl-beta-D-glucoside) 0.000201 ± 6e-06 M, kcat/Km(p-Nitrophenyl-beta-D-glucoside) 2.33e+04 M^-1 s^-1, kcat 4.69 ± 0.3 s^-1
  forward direction
Oryza sativa: beta-glucosidase (EC 3.2.1.21), BGLU8 (Q75I94). Source: Rice family GH1 glycoside hydrolases with beta-D-glucosidase and beta-D-mannosidase activities (PMID 19766588).
  forward direction; tissue seedling; rate law Michaelis-Menten; recombinant; pH 5, 30 °C; Km(p-Nitrophenyl-beta-D-glucoside) 0.00027 ± 4e-05 M, concentration(p-Nitrophenyl-beta-D-glucoside) 0.0001 to 0.001 M, concentration(unknown compound) 2e-08 to 1e-07 M, kcat 3.3 ± 0.4 s^-1, kcat/Km(p-Nitrophenyl-beta-D-glucoside) 1.3e+04 ± 3000 M^-1 s^-1
Oryza sativa: beta-glucosidase (EC 3.2.1.21), BGLU6 (Q8L7J2). Source: Structural and enzymatic characterization of Os3BGlu6, a rice beta-glucosidase hydrolyzing hydrophobic glycosides and (1->3)- and (1->2)-linked disaccharides (PMID 19587102).
  forward direction; inhibited by Tromethamine; rate law Competitive inhibition; recombinant; pH 5, 30 °C; kcat 38.9 ± 0.9 s^-1, Km(p-Nitrophenyl-beta-D-glucoside) 0.0063 ± 0.0004 M, Ki(Tromethamine) 0.0051 ± 0.0002 M, concentration(p-Nitrophenyl-beta-D-glucoside) 0 to 0.02 M, concentration(Tromethamine) 0 to 0.03 M, kcat/Km(p-Nitrophenyl-beta-D-glucoside) 6200 M^-1 s^-1
Paenibacillus sp.: glucosylceramidase (EC 3.2.1.45), Q8GAT9. Source: Paenibacillus sp. TS12 glucosylceramidase: kinetic studies of a novel sub-family of family 3 glycosidases and identification of the catalytic residues (PMID 14561218).
  forward direction; rate law Michaelis-Menten; recombinant; pH 6.5, 37 °C; kcat 560 ± 11 s^-1, concentration(p-Nitrophenyl-beta-D-glucoside) 0.000378 to 0.00189 M, kcat/Km(p-Nitrophenyl-beta-D-glucoside) 2.1e+06 ± 2e+05 M^-1 s^-1, Km(p-Nitrophenyl-beta-D-glucoside) 0.00027 ± 2e-05 M
  forward direction
Phanerochaete chrysosporium: beta-glucosidase (EC 3.2.1.21), BGL1B (Q25BW4). Source: Role of subsite +1 residues in pH dependence and catalytic activity of the glycoside hydrolase family 1 beta-glucosidase BGL1A from the basidiomycete Phanerochaete chrysosporium (PMID 18023045).
  forward direction; rate law pH dependence; recombinant; pH 4, 30 °C; kcat 9 s^-1, pKa 7.9, pKa 5.5, pH 4 to 8
Prunus dulcis: beta-glucosidase (EC 3.2.1.21).
  forward direction; pH 5, 45 °C; kcat 15.14 ± 0.6883 s^-1, kcat/Km(p-Nitrophenyl-beta-D-glucoside) 6055 ± 760 M^-1 s^-1, concentration(p-Nitrophenyl-beta-D-glucoside) 0.0001 to 0.0333 M, Km(p-Nitrophenyl-beta-D-glucoside) 0.0025 ± 0.0002 M, Vmax 3.667e-05 ± 1.667e-06 M s^-1
  forward direction; pH 5, 45 °C; Km(p-Nitrophenyl-beta-D-glucoside) 0.0094 ± 0.0003 M, concentration(p-Nitrophenyl-beta-D-glucoside) 0.0001 to 0.0333 M, kcat/Km(p-Nitrophenyl-beta-D-glucoside) 1.156e+04 ± 528.3 M^-1 s^-1, kcat 109 ± 1.5 s^-1, Vmax 1.217e-05 ± 1.667e-07 M s^-1
Raphanus sativus: beta-glucosidase (EC 3.2.1.21). Source: An unusual case of 'uncompetitive activation' by ascorbic acid: purification and kinetic properties of a myrosinase from Raphanus sativus seedlings (PMID 10417337).
  forward direction; tissue seedling; rate law Michaelis-Menten; pH 8.5, 25 °C; Km(p-Nitrophenyl-beta-D-glucoside) 0.014 M, Vmax 2.833e-05 mol s^-1 g^-1, concentration(p-Nitrophenyl-beta-D-glucoside) 0 to 0.025 M
Rattus norvegicus: beta-glucosidase (EC 3.2.1.21). Source: Effects of several alcohols on glycosidase activities in rat liver and brain (PMID 1499277).
  forward direction; tissue liver; pH 4.5, 37 °C; Km(p-Nitrophenyl-beta-D-glucoside) 0.00039 ± 6e-05 M, concentration(p-Nitrophenyl-beta-D-glucoside) 0.00012 to 0.001 M, Vmax 1.5e-09 ± 3.333e-10 katal g^-1
  forward direction; tissue liver; pH 4.5, 37 °C; concentration(p-Nitrophenyl-beta-D-glucoside) 0.0016 to 0.0064 M, Vmax 3.333e-09 ± 6.667e-10 katal g^-1, Km(p-Nitrophenyl-beta-D-glucoside) 0.00215 ± 0.00034 M
  forward direction; tissue liver; pH 4.5, 37 °C; concentration(p-Nitrophenyl-beta-D-glucoside) 0.0016 to 0.0064 M, Vmax 3.167e-09 ± 1.167e-09 katal g^-1, Km(p-Nitrophenyl-beta-D-glucoside) 0.00231 ± 0.0005 M
  forward direction; tissue liver; pH 4.5, 37 °C; Km(p-Nitrophenyl-beta-D-glucoside) 0.00036 ± 7e-05 M, Vmax 1.333e-09 ± 5e-10 katal g^-1, concentration(p-Nitrophenyl-beta-D-glucoside) 0.00012 to 0.001 M
  forward direction; tissue liver; pH 4.5, 37 °C; Vmax 1.333e-09 ± 3.333e-10 katal g^-1, concentration(p-Nitrophenyl-beta-D-glucoside) 0.00012 to 0.001 M, Km(p-Nitrophenyl-beta-D-glucoside) 0.00037 ± 9e-05 M
  forward direction; tissue liver; pH 4.5, 37 °C; Km(p-Nitrophenyl-beta-D-glucoside) 0.00228 ± 0.00021 M, Vmax 3e-09 ± 6.667e-10 katal g^-1, concentration(p-Nitrophenyl-beta-D-glucoside) 0.0016 to 0.0064 M
  forward direction; tissue liver; pH 4.5, 37 °C; concentration(p-Nitrophenyl-beta-D-glucoside) 0.0016 to 0.0064 M, Km(p-Nitrophenyl-beta-D-glucoside) 0.00199 ± 2e-05 M, Vmax 3.833e-09 ± 6.667e-10 katal g^-1
  forward direction; tissue liver; pH 4.5, 37 °C; Vmax 1.833e-09 ± 5e-10 katal g^-1, Km(p-Nitrophenyl-beta-D-glucoside) 0.00036 ± 4e-05 M, concentration(p-Nitrophenyl-beta-D-glucoside) 0.00012 to 0.001 M
  forward direction; tissue liver; pH 4.5, 37 °C; Km(p-Nitrophenyl-beta-D-glucoside) 0.00037 ± 0.0001 M, Vmax 1.667e-09 ± 3.333e-10 katal g^-1, concentration(p-Nitrophenyl-beta-D-glucoside) 0.00012 to 0.001 M
  forward direction; tissue liver; pH 4.5, 37 °C; concentration(p-Nitrophenyl-beta-D-glucoside) 0.0016 to 0.0064 M, Km(p-Nitrophenyl-beta-D-glucoside) 0.00233 ± 0.00042 M, Vmax 3.5e-09 ± 5e-10 katal g^-1
Secale cereale: beta-glucosidase (EC 3.2.1.21).
  forward direction; pH 5.5, 30 °C; Km(p-Nitrophenyl-beta-D-glucoside) 0.0009 M, Vmax 0.000828 katal g^-1
Secale cereale: beta-glucosidase (EC 3.2.1.21), Q9FYS3. Source: Molecular and structural characterization of hexameric beta-D-glucosidases in wheat and rye (PMID 16751439).
  forward direction; tissue shoot; rate law Michaelis-Menten; recombinant; pH 5.5, 30 °C; kcat/Km(p-Nitrophenyl-beta-D-glucoside) 1.25e+04 M^-1 s^-1, kcat 22.2 s^-1, concentration(p-Nitrophenyl-beta-D-glucoside) 2e-05 to 0.01 M, Km(p-Nitrophenyl-beta-D-glucoside) 0.00178 M
  forward direction; tissue shoot
Sinapis alba: beta-glucosidase (EC 3.2.1.21). Source: Studies on the mechanism of myrosinase. Investigation of the effect of glycosyl acceptors on enzyme activity (PMID 7657629).
  forward direction; tissue seed; pH 7, 37 °C; Vmax 2.5e-06 ± 3.333e-07 M s^-1, Km(p-Nitrophenyl-beta-D-glucoside) 0.061 ± 0.011 M, concentration(p-Nitrophenyl-beta-D-glucoside) 0.001 to 0.03 M
  forward direction; tissue seed; pH 7, 37 °C; Vmax 1.667e-06 ± 5e-07 M s^-1, Km(p-Nitrophenyl-beta-D-glucoside) 0.049 ± 0.02 M, concentration(p-Nitrophenyl-beta-D-glucoside) 0.001 to 0.03 M
  forward direction; tissue seed; pH 7, 37 °C; Km(p-Nitrophenyl-beta-D-glucoside) 0.03 ± 0.007 M, Vmax 8.333e-07 ± 1.167e-07 M s^-1, concentration(p-Nitrophenyl-beta-D-glucoside) 0.001 to 0.03 M
  forward direction; tissue seed; pH 7, 37 °C; Km(p-Nitrophenyl-beta-D-glucoside) 0.012 ± 0.001 M, Vmax 1.067e-06 ± 5e-08 M s^-1, concentration(p-Nitrophenyl-beta-D-glucoside) 0.001 to 0.03 M
  forward direction; tissue seed; pH 7, 37 °C; concentration(p-Nitrophenyl-beta-D-glucoside) 0.001 to 0.03 M, Vmax 4e-06 ± 8.333e-07 M s^-1, Km(p-Nitrophenyl-beta-D-glucoside) 0.051 ± 0.013 M
  forward direction; tissue seed; pH 7, 37 °C; Vmax 3.667e-07 ± 1.667e-08 M s^-1, Km(p-Nitrophenyl-beta-D-glucoside) 0.004 ± 0.001 M, concentration(p-Nitrophenyl-beta-D-glucoside) 0.001 to 0.03 M
  forward direction; tissue seed; pH 7, 37 °C; Km(p-Nitrophenyl-beta-D-glucoside) 0.017 ± 0.003 M, concentration(p-Nitrophenyl-beta-D-glucoside) 0.001 to 0.03 M, Vmax 1.833e-06 ± 1.667e-07 M s^-1
  forward direction; tissue seed; inhibited by 1,5-Gluconolactone; rate law Noncompetitive inhibition; pH 7, 37 °C; concentration(1,5-Gluconolactone) 0 to 0.02 M, concentration(p-Nitrophenyl-beta-D-glucoside) 0.001 to 0.03 M, Ki(1,5-Gluconolactone) 0.005 M
Thermotoga neapolitana: glucan 1,4-beta-glucosidase (EC 3.2.1.74), gghA (B9K7M5). Source: Cloning and characterization of the glucooligosaccharide catabolic pathway beta-glucan glucohydrolase and cellobiose phosphorylase in the marine hyperthermophile Thermotoga neapolitana (PMID 10960102).
  forward direction; rate law Michaelis-Menten; recombinant; pH 6.4, 85 °C; kcat/Km(p-Nitrophenyl-beta-D-glucoside) 1.831e+06 M^-1 s^-1, concentration(p-Nitrophenyl-beta-D-glucoside) 0.0002 to 0.002 M, Km(p-Nitrophenyl-beta-D-glucoside) 0.00028 M, kcat 512.5 s^-1
Triticum aestivum: beta-glucosidase (EC 3.2.1.21).
  forward direction; pH 5.5, 30 °C; Vmax 0.00052 katal g^-1, Km(p-Nitrophenyl-beta-D-glucoside) 0.0017 M
Triticum aestivum: beta-glucosidase (EC 3.2.1.21), GLU1C (Q1XH04). Source: Molecular and structural characterization of hexameric beta-D-glucosidases in wheat and rye (PMID 16751439).
  forward direction; tissue shoot; rate law Michaelis-Menten; recombinant; pH 5.5, 30 °C; kcat 235.9 s^-1, concentration(p-Nitrophenyl-beta-D-glucoside) 2e-05 to 0.01 M, Km(p-Nitrophenyl-beta-D-glucoside) 0.00175 M, kcat/Km(p-Nitrophenyl-beta-D-glucoside) 1.35e+05 M^-1 s^-1
Triticum aestivum: beta-glucosidase (EC 3.2.1.21), GLU1B (Q1XH05). Source: Molecular and structural characterization of hexameric beta-D-glucosidases in wheat and rye (PMID 16751439).
  forward direction; tissue shoot; rate law Michaelis-Menten; recombinant; pH 5.5, 30 °C; concentration(p-Nitrophenyl-beta-D-glucoside) 2e-05 to 0.01 M, Km(p-Nitrophenyl-beta-D-glucoside) 0.00216 M, kcat/Km(p-Nitrophenyl-beta-D-glucoside) 5.93e+04 M^-1 s^-1, kcat 128.2 s^-1
Triticum aestivum: beta-glucosidase (EC 3.2.1.21), GLU1A (Q1XIR9). Source: Molecular and structural characterization of hexameric beta-D-glucosidases in wheat and rye (PMID 16751439).
  forward direction; tissue shoot; rate law Michaelis-Menten; recombinant; pH 5.5, 30 °C; concentration(p-Nitrophenyl-beta-D-glucoside) 2e-05 to 0.01 M, kcat/Km(p-Nitrophenyl-beta-D-glucoside) 5.36e+04 M^-1 s^-1, Km(p-Nitrophenyl-beta-D-glucoside) 0.00185 M, kcat 99.2 s^-1
  forward direction; tissue shoot
Zea mays: beta-glucosidase (EC 3.2.1.21), GLU1 (P49235). Source: Expression of soluble and catalytically active plant (monocot) beta-glucosidases in E. coli (PMID 10099619).
  forward direction; recombinant; pH 5.8, 22 °C; Km(p-Nitrophenyl-beta-D-glucoside) 0.00041 ± 1e-05 M, Vmax 0.06261 ± 0.0008333 mol s^-1 g^-1, concentration(p-Nitrophenyl-beta-D-glucoside) 0 to 0.05 M
  forward direction; tissue seedling; pH 5.8, 22 °C; Km(p-Nitrophenyl-beta-D-glucoside) 0.0004 ± 2e-05 M, Vmax 0.0725 ± 0.002222 mol s^-1 g^-1, concentration(p-Nitrophenyl-beta-D-glucoside) 0 to 0.05 M
Zea mays: beta-glucosidase (EC 3.2.1.21), GLU1 (P49235). Source: Expression, single-step purification, and matrix-assisted refolding of a maize cytokinin glucoside-specific beta-glucosidase (PMID 10497081).
  forward direction; recombinant; pH 5.5; Km(p-Nitrophenyl-beta-D-glucoside) 0.0006 ± 8e-05 M
  forward direction; recombinant; pH 5.5; Km(p-Nitrophenyl-beta-D-glucoside) 0.00064 ± 6e-05 M
Zea mays: beta-glucosidase (EC 3.2.1.21), GLU1 (P49235). Source: The aglycone specificity-determining sites are different in 2, 4-dihydroxy-7-methoxy-1,4-benzoxazin-3-one (DIMBOA)-glucosidase (Maize beta -glucosidase) and dhurrinase (Sorghum beta -glucosidase) (PMID 10748038).
  forward direction; recombinant; pH 5.8, 25 °C; concentration(p-Nitrophenyl-beta-D-glucoside) 9.8e-05 to 0.01666 M, kcat 24.16 ± 0.12 s^-1, Km(p-Nitrophenyl-beta-D-glucoside) 0.00038 ± 1e-05 M, kcat/Km(p-Nitrophenyl-beta-D-glucoside) 6.357e+04 M^-1 s^-1
  forward direction
  forward direction; inhibited by Dhurrin; rate law Competitive inhibition; recombinant; pH 5.8, 25 °C; Ki(Dhurrin) 7.6e-05 M
Zea mays: beta-glucosidase (EC 3.2.1.21), GLU1 (P49235). Source: Mutational and structural analysis of aglycone specificity in maize and sorghum beta-glucosidases (PMID 12684498).
  forward direction; recombinant; pH 5.8, 37 °C; concentration(unknown compound) 0.001 to 0.004 mg/ml, Km(p-Nitrophenyl-beta-D-glucoside) 0.00064 ± 9e-05 M, kcat 29.5 ± 1.4 s^-1, concentration(p-Nitrophenyl-beta-D-glucoside) 7.8e-05 to 0.025 M
  forward direction
Zea mays: beta-glucosidase (EC 3.2.1.21), GLU2 (Q41761). Source: Expression of soluble and catalytically active plant (monocot) beta-glucosidases in E. coli (PMID 10099619).
  forward direction; recombinant; pH 5.8, 22 °C; Km(p-Nitrophenyl-beta-D-glucoside) 0.00084 ± 5e-05 M, concentration(p-Nitrophenyl-beta-D-glucoside) 0 to 0.05 M, Vmax 0.01467 ± 0.0001944 mol s^-1 g^-1
  forward direction; tissue seedling; pH 5.8, 22 °C; concentration(p-Nitrophenyl-beta-D-glucoside) 0 to 0.05 M, Km(p-Nitrophenyl-beta-D-glucoside) 0.00088 ± 4e-05 M

Reaction: H2O + p-Nitrophenyl-beta-D-glucoside <-> beta-D-Glucose + p-Nitrophenol (SABIO-RK)